Gria4
Organism: Mus musculus
Protein name: Glutamate receptor 4

Ligands in cell-cell communication lists:
1. Glu (made or released through Gls+Slc17a6+Slc17a7+Slc17a8): listed by NeuronChatDB; Neurotransmitter
2. L-Glutamic acid: listed by MEBOCOST; metabolite receptor; PMID 30029590, 28646511
3. Nptx1 (Neuronal pentraxin-1): listed by ConnectomeDB2025; inferred from the human pair; PMID 17610819
4. Prrt1 (Proline-rich transmembrane protein 1): listed by ConnectomeDB2025; PMID 34408636
5. Slc17a6+Gls: listed by CellChatDB v2; Glutamate signalling; non-protein signaling; PMID 24155668, 14612154
6. Slc17a6+Gls2: listed by CellChatDB v2; Glutamate signalling; non-protein signaling; PMID 24155668, 14612154
7. Slc17a7+Gls: listed by CellChatDB v2; Glutamate signalling; non-protein signaling; PMID 24155668, 14612154
8. Slc17a7+Gls2: listed by CellChatDB v2; Glutamate signalling; non-protein signaling; PMID 24155668, 14612154
9. Slc17a8+Gls: listed by CellChatDB v2; Glutamate signalling; non-protein signaling; PMID 24155668, 14612154
10. Slc17a8+Gls2: listed by CellChatDB v2; Glutamate signalling; non-protein signaling; PMID 24155668, 14612154
11. Slc1a1+Gls: listed by CellChatDB v2; Glutamate signalling; non-protein signaling; PMID 24155668, 14612154
12. Slc1a1+Gls2: listed by CellChatDB v2; Glutamate signalling; non-protein signaling; PMID 24155668, 14612154
13. Slc1a2+Gls: listed by CellChatDB v2; Glutamate signalling; non-protein signaling; PMID 24155668, 14612154
14. Slc1a2+Gls2: listed by CellChatDB v2; Glutamate signalling; non-protein signaling; PMID 24155668, 14612154
15. Slc1a3+Gls: listed by CellChatDB v2; Glutamate signalling; non-protein signaling; PMID 24155668, 14612154
16. Slc1a3+Gls2: listed by CellChatDB v2; Glutamate signalling; non-protein signaling; PMID 24155668, 14612154
17. Slc1a6+Gls: listed by CellChatDB v2; Glutamate signalling; non-protein signaling; PMID 24155668, 14612154
18. Slc1a6+Gls2: listed by CellChatDB v2; Glutamate signalling; non-protein signaling; PMID 24155668, 14612154
19. Slc1a7+Gls: listed by CellChatDB v2; Glutamate signalling; non-protein signaling; PMID 24155668, 14612154
20. Slc1a7+Gls2: listed by CellChatDB v2; Glutamate signalling; non-protein signaling; PMID 24155668, 14612154